EC 3.4.23.34: cathepsin E (BRENDA) (part 3 of 3)
Reaction: similar to cathepsin D, but slightly broader specificity

Shigematsu, N.; Fukuda, T.; Yamamoto, T.; Nishioku, T.; Yamaguchi, T.; Himeno, M.; Nakayama, K.I.; Tsukuba, T.; Kadowaki, T.; Okamoto, K.; Higuchi, S.; Yamamoto, K. Association of cathepsin E deficiency with the increased territorial aggressive response of mice (2008), J. Neurochem., 105, 1394-1404.
Organisms: Mus musculus
Names used: cathepsin E

Yoshida, C.; Kuniwake, A.; Naimuddin, M.; Nishigaki, K. Molecular design guided by a local map of sequence space: DNA aptamers that inhibit cathepsin E (2008), Oligonucleotides, 18, 1-8.
Organisms: Rattus norvegicus
Substrates and products: MOCAc-Gly-Lys-Pro-Ile-Leu-Phe-Phe-Arg-Leu-Lys(Dnp)-D-Arg-NH2 + H2O -> ?
Inhibitors (-): CCACCAACACAACTAAACTCCAC (inhibitory part, additionally the molecule has the conserved sequence GATCTCACTCCTTCGCAGTATTCGCGAGCC at its 5'-side, 4.5% inhibition (2 nM inhibitor /2 nM cathepsin E)); CCACCACCACAACAAAACTCCAC (inhibitory part, additionally the molecule has the conserved sequence GATCTCACTCCTTCGCAGTATTCGCGAGCC at its 5'-side, 31.0% inhibition (2 nM inhibitor /2 nM cathepsin E)); CCACCACCACAACGAAACTCCAC (inhibitory part, additionally the molecule has the conserved sequence GATCTCACTCCTTCGCAGTATTCGCGAGCC at its 5'-side, 14.0% inhibition (2 nM inhibitor /2 nM cathepsin E)); CCACCACCACAATAAAACTCCAC (inhibitory part, additionally the molecule has the conserved sequence GATCTCACTCCTTCGCAGTATTCGCGAGCC at its 5'-side, 33.5% inhibition (2 nM inhibitor /2 nM cathepsin E)); CCATCACTACAACAAAACTCCAC (inhibitory part, additionally the molecule has the conserved sequence GATCTCACTCCTTCGCAGTATTCGCGAGCC at its 5'-side, 11.0% inhibition (2 nM inhibitor /2 nM cathepsin E)); CCCATAGGGATCACTCCCTCCAC (inhibitory part, additionally the molecule has the conserved sequence GATCTCACTCCTTCGCAGTATTCGCGAGCC at its 5'-side, 22.3% inhibition (2 nM inhibitor /2 nM cathepsin E)); CCCATAGTGCTCACTCCCTCCAC (inhibitory part, additionally the molecule has the conserved sequence GATCTCACTCCTTCGCAGTATTCGCGAGCC at its 5'-side, 6.2% inhibition (2 nM inhibitor /2 nM cathepsin E)); CCCCCACCACAACCCTCCCTCCAC (inhibitory part, additionally the molecule has the conserved sequence GATCTCACTCCTTCGCAGTATTCGCGAGCC at its 5'-side, 37.6% inhibition (2 nM inhibitor /2 nM cathepsin E)); CCCCCACCACAACCCTCCTCCAC (inhibitory part, additionally the molecule has the conserved sequence GATCTCACTCCTTCGCAGTATTCGCGAGCC at its 5'-side, 33.3% inhibition (2 nM inhibitor /2 nM cathepsin E)); TCCATAAGGATCACTCCCTCCAC (inhibitory part, additionally the molecule has the conserved sequence GATCTCACTCCTTCGCAGTATTCGCGAGCC at its 5'-side, 23.2% inhibition (2 nM inhibitor /2 nM cathepsin E)); TCCATAGGAATCACTCCCTCCAC (inhibitory part, additionally the molecule has the conserved sequence GATCTCACTCCTTCGCAGTATTCGCGAGCC at its 5'-side, 26.8% inhibition (2 nM inhibitor /2 nM cathepsin E)); TCCATAGGGATTCACTCCTCCAC (inhibitory part, additionally the molecule has the conserved sequence GATCTCACTCCTTCGCAGTATTCGCGAGCC at its 5'-side, 17.7% inhibition (2 nM inhibitor /2 nM cathepsin E)); TCCATAGGGCTCACTCCCTCCAC (inhibitory part, additionally the molecule has the conserved sequence GATCTCACTCCTTCGCAGTATTCGCGAGCC at its 5'-side, 24.0% inhibition (2 nM inhibitor /2 nM cathepsin E)); TCCATAGGGTCACTCCTCCAC (inhibitory part, additionally the molecule has the conserved sequence GATCTCACTCCTTCGCAGTATTCGCGAGCC at its 5'-side, 18.4% inhibition (2 nM inhibitor /2 nM cathepsin E)); TCCATAGGTATCACTCCCTCCAC (inhibitory part, additionally the molecule has the conserved sequence GATCTCACTCCTTCGCAGTATTCGCGAGCC at its 5'-side, 17.8% inhibition (2 nM inhibitor /2 nM cathepsin E)); TCCATCGGGATCACTCCCTCCAC (inhibitory part, additionally the molecule has the conserved sequence GATCTCACTCCTTCGCAGTATTCGCGAGCC at its 5'-side, 15.4% inhibition (2 nM inhibitor /2 nM cathepsin E)); TCCCCGGAGCTCACTCATCCAC (inhibitory part, additionally the molecule has the conserved sequence GATCTCACTCCTTCGCAGTATTCGCGAGCC at its 5'-side, 27.0% inhibition (2 nM inhibitor /2 nM cathepsin E)); TCCCCGGAGCTCACTCCAC (inhibitory part, additionally the molecule has the conserved sequence GATCTCACTCCTTCGCAGTATTCGCGAGCC at its 5'-side, 11.5% inhibition (2 nM inhibitor /2 nM cathepsin E)); TCCCCGGTGCTCACTTATCCAC (inhibitory part, additionally the molecule has the conserved sequence GATCTCACTCCTTCGCAGTATTCGCGAGCC at its 5'-side, 19.3% inhibition (2 nM inhibitor /2 nM cathepsin E)); TGCATCGGGATCACTCCCTCCAC (inhibitory part, additionally the molecule has the conserved sequence GATCTCACTCCTTCGCAGTATTCGCGAGCC at its 5'-side, 40.8% inhibition (2 nM inhibitor /2 nM cathepsin E)); TTCATATGGATCACTCCCTCCAC (inhibitory part, additionally the molecule has the conserved sequence GATCTCACTCCTTCGCAGTATTCGCGAGCC at its 5'-side, 23.0% inhibition (2 nM inhibitor /2 nM cathepsin E))
Inhibitors (-): TTCATCGGGATCACTCCCTCCAC (inhibitory part, additionally the molecule has the conserved sequence GATCTCACTCCTTCGCAGTATTCGCGAGCC at its 5'-side, 29.7% inhibition (2 nM inhibitor /2 nM cathepsin E))
Source tissue: spleen
Names used: cathepsin E

Caruso, M.; Moore, J.; Goodall, G.J.; Thomas, M.; Phillis, S.; Tyskin, A.; Cheetham, G.; Lerda, N.; Takahashi, H.; Ruszkiewicz, A. Over-expression of cathepsin E and trefoil factor 1 in sessile serrated adenomas of the colorectum identified by gene expression analysis (2009), Virchows Arch., 454, 291-302.
Organisms: Homo sapiens
Protein: CTSE (P14091)
Source tissue: colorectal adenoma cell; sessile serrated adenoma cell (colorectum)
Names used: cathepsin E

Yasukochi, A.; Kawakubo, T.; Nakamura, S.; Yamamoto, K. Cathepsin E enhances anticancer activity of doxorubicin on human prostate cancer cells showing resistance to TRAIL-mediated apoptosis (2010), Biol. Chem., 391, 947-958.
Organisms: Homo sapiens
Function: physiological function (cathepsin E specifically induces growth arrest and apoptosis in a variety of human prostate cancer cell lines in vitro by catalyzing the proteolytic release of soluble tumor necrosis factor-related apoptosis-inducing ligand from tumor cell surface and prevents tumor growth and metastasis in vivo through multiple mechanisms, including induction of apoptosis angiogenesis inhibition and enhanced immune responses)
Source tissue: PPC-1 cell; prostate cancer cell
Application: medicine (combination of cathepsin E and doxorubicin is sufficient to overcome resistance to tumor necrosis factor-related apoptosis-inducing ligand-mediated apoptosis in chemoresistant prostate cancer PPC-1 cells)

Kwan, J.C.; Eksioglu, E.A.; Liu, C.; Paul, V.J.; Luesch, H. Grassystatins A-C from marine cyanobacteria, potent cathepsin E inhibitors that reduce antigen presentation (2009), J. Med. Chem., 52, 5732-5747.
Organisms: Homo sapiens
Substrates and products: (7-methoxycoumarin-4-yl)acetyl-Gly-Lys-Pro-Ile-Leu-Phe-Phe-Arg-Leu-Lys(dinitrophenyl)-D-Arg-NH2 + H2O -> ?
Inhibitors (-): grassystatin A (potent cathepsin E inhibitor, shows selectivity for cathepsin E over cathepsin D); grassystatin B (potent cathepsin E inhibitor, shows selectivity for cathepsin E over cathepsin D); grassystatin C (potent cathepsin E inhibitor, shows selectivity for cathepsin E over cathepsin D); pepstatin A
IC50: 0.000000181 mM for pepstatin A; 0.000000354 mM for grassystatin B; 0.000000886 mM for grassystatin A; 0.0000429 mM for grassystatin C
Source tissue: dendritic cell; MCF-7 cell; peripheral blood mononuclear cell; T-lymphocyte (CD4+)

Abd-Elgaliel, W.R.; Tung, C.H. Selective detection of Cathepsin E proteolytic activity (2010), Biochim. Biophys. Acta, 1800, 1002-1008.
Organisms: Homo sapiens
Substrates and products: (7-methoxycoumarin-4-yl)acetyl-L-Ala-Gly-L-Phe-L-Ser-L-Leu-L-Pro-L-Ala-L-Lys(Dnp)-D-Arg-amide + H2O -> (7-methoxycoumarin-4-yl)acetyl-L-Ala-Gly-L-Phe-L-Ser-L-Leu + L-Pro-L-Ala-L-Lys(Dnp)-D-Arg-amide (due to the close proximity of a Mca-donor and a Dnp-acceptor, near complete intramolecular quenching effect is achieved in the substrate's intact state. After the proteolytic cleavage of the hydrophobic motif, both Mca and Dnp are further apart, resulting in bright fluorescence; product: substrate shows a 265fold difference in the net fluorescence signals between cathepsins E and D. This cathepsin E selectivity is established by having Leu-Pro residues at the scissile peptide bond)
KM: 1.94 mM for (7-methoxycoumarin-4-yl)acetyl-L-Ala-Gly-L-Phe-L-Ser-L-Leu-L-Pro-L-Ala-L-Lys(Dnp)-D-Arg-amide (pH 4.0, 27°C)
kcat: 322.5 s-1 for (7-methoxycoumarin-4-yl)acetyl-L-Ala-Gly-L-Phe-L-Ser-L-Leu-L-Pro-L-Ala-L-Lys(Dnp)-D-Arg-amide (pH 4.0, 27°C)
kcat/KM: 167 mM-1 s-1 for (7-methoxycoumarin-4-yl)acetyl-L-Ala-Gly-L-Phe-L-Ser-L-Leu-L-Pro-L-Ala-L-Lys(Dnp)-D-Arg-amide (pH 4.0, 27°C)
Source tissue: commercial preparation

Cruz-Monserrate, Z.; Abd-Elgaliel, W.; Grote, T.; Deng, D.; Ji, B.; Arumugam, T.; Wang, H.; Tung, C.; Logsdon, C. Detection of pancreatic cancer tumours and precursor lesions by cathepsin E activity in mouse models (2012), Gut, 61, 1315-1322.
Organisms: Homo sapiens
Expression: up-regulated (cathepsin E mRNA is highly upregulated in a human pancreatic ductal adenocarcinoma and pancreatic intraepithelial neoplasia lesions as well as in genetically engineered mouse models of pancreatic cancer)
Source tissue: pancreas (pancreas from normal, chronic pancreatitis and pancreatic ductal adenocarcinoma patients)
Application: medicine (pancreas-bearing pancreatic intraepithelial neoplasia lesions and pancreatic tumours show an elevated expression of cathepsin E, allowing selective in-vivo detection of human pancreatic ductal adenocarcinoma xenografts and imaging of pancreas with pancreatic intraepithelial neoplasia lesions and pancreatic tumours in genetically engineered mouse models of pancreatic cancer)

Biyani, M.; Futakami, M.; Kitamura, K.; Kawakubo, T.; Suzuki, M.; Yamamoto, K.; Nishigaki, K. In vitro selection of cathepsin E-activity-enhancing peptide aptamers at neutral pH (2011), Int. J. Pept., 2011, 834525.
Organisms: Rattus norvegicus
Activators (+): IGCEERSFPNIIIIIG (up to 260% activation of cythepsin E, KD value about 300 nM. Treatment of HeLa cells with cathepsin E and peptide results in decrease in cell viability, with a 1.5- and 3-fold increase in the level of apoptosis in comparison to cells treated with cathepsin E alone); screening for cathepsin E-activity-enhancing peptides functioning in the physiological pH range as potential cancer therapeutic candidates; PGIKPPPCIIIIG (up to 180% activation of cythepsin E); SPIISHIVGCDPPSCG (up to 160% activation of cythepsin E)
Source tissue: spleen
pH optimum: 7.4 (assay at)

Harada, Y.; Zhang, J.; Imari, K.; Yamasaki, R.; Ni, J.; Wu, Z.; Yamamoto, K.; Kira, J.I.; Nakanishi, H.; Hayashi, Y. Cathepsin E in neutrophils contributes to the generation of neuropathic pain in experimental autoimmune encephalomyelitis (2019), Pain, 160, 2050-2062 .
Organisms: Mus musculus
Natural substrates and products: MOCAc-Gly-Ser-Pro-Ala-Phe-Leu-Ala-Lys(Dnp)-D-Arg-NH2 + H2O -> ?
Function: malfunction (enzyme-deficient mice are highly resistant to myelin oligodendrocyte glycoprotein 35-55-induced mechanical allodynia); physiological function (cathepsin E in neutrophils contributes to the generation of mechanical allodynia in experimental autoimmune encephalomyelitis. The enzyme is required for the enzymatic activity of elastase in neutrophils after myelin oligodendrocyte glycoprotein 35-55 stimulation)
Expression: down-regulated (MOG35-55 directly binds to toll-like receptor 4, which leads to increased production of the enzyme in neutrophils)
Source tissue: neutrophil
Names used: CatE

Hiramatsu, S.; Watanabe, K.S.; Zeggar, S.; Asano, Y.; Miyawaki, Y.; Yamamura, Y.; Katsuyama, E.; Katsuyama, T.; Watanabe, H.; Takano-Narazaki, M.; Matsumoto, Y.; Kawabata, T.; Sada, K.E.; Wada, J. Regulation of cathepsin E gene expression by the transcription factor Kaiso in MRL/lpr mice derived CD4+ T cells (2019), Sci. Rep., 9, 3054 .
Organisms: Mus musculus
Natural substrates and products: Bovine serum albumin + H2O -> ?
Expression: up-regulated (enzyme activity is increased in CD4+ cells of lupus-prone mice. Enzyme expression is up-regulated under the treatment of the DNA methylation inhibitor 5-azaC or trichostatin A in EL-4 cells)
Source tissue: culture condition:CD4+ cell
Subunits: x * 42000, SDS-PAGE
Names used: CTSE